SynGO synapse annotation of Rpl6
GO-CAM causal activity model. Organism: Mus musculus.
Rationale: 18/5/2018 Pim rule: NAS_CPLX_1 rationale: Ribosomes are present in the axonal compartment (Fig.1, RL22 used as marker protein using the RiboTag mouse line; electron and fluorescence microscopy) and protein translation is shown to occur in this compartment (PMID:27321671). RL6 is a generally accepted constituent of the ribosome. No functions of RL6 are known independent from the ribosomal complex. Inference to term "ribosome (GO:0005840)" part_of "presynapse (GO:0098793)" is trivial. C_ref CC: SynGO ID #1681 ("presynaptic ribosome") P_inf CC: SynGO ID #607 P_inf CC additional: - Bayes et al.(2012), PMID:23071613, TableS1, prep:psd - Distler et al.(2014), PMID:25211037, Table S1, prep:synapse - Collins et al.(2006), PMID:16635246, consensus, prep:psd Complex membership: RL6 protein is a fixed member of the 60S ribosomal subunit complex. - Shown in crystal structure (PMID:28138070, see Fig.1, name: el6) - GO annotations to "structural constituent of ribosome (GO:0003735)" (ISO and IEA). Experimental description: Here we present a large-scale proteomic analysis of the postsynaptic proteome (PSP) of mouse brain. p.17

Annotated activities:
1. activity of Rpl6 [author statement without traceable support: PMID 16635246]
   occurs in: ribosome (part of presynapse) [PMID 16635246]

Gene products: Rpl6